Pathway figure: ACAT1/SOAT1 as a therapeutic target for Alzheimer's disease
Paper: ACAT1/SOAT1 as a therapeutic target for Alzheimer's disease. Yohei Shibuya, et al. Future Med Chem. 2015 Dec;7(18):2451-2467. PMC4976859, F3

Caption: The APP can undergo proteolytic processing by secretases. In the amyloidogenic pathway, APP is first cleaved by β-secretase (BACE1), releasing an ectodomain (sAPPβ) and retaining the last 99 amino acids of APP (C99) within the membrane. C99 is subsequently cleaved 38–43 amino acids from the amino terminus to produce Aβ, by the γ-secretase. In contrast, in the nonamyloidogenic pathway, cleavage by α-secretase occurs within the Aβ domain, thereby preventing the generation and release of the Aβ peptide. Current drug development includes targeting BACE1 and γ-secretase to reduce Aβ production. In addition, targeting Aβ clearance aims to increase Aβ turnover in the brain; targeting tau pathology aims to reduce tau toxicity in the brain.α: α-cleavage site; AICD: APP intracellular domain; β: β-cleavage site; γ: γ-cleavage site.
